Norrubrofusarin (cpd17786) in ModelSEED biochemistry

formula C14H9O5, charge -1; SMILES Cc1cc(=O)c2c([O-])c3c(O)cc(O)cc3cc2o1; InChIKey RVRLLYKHCMHGKV-UHFFFAOYSA-M

Synonyms: 5,6,8-trihydroxy-2-methylbenzo[g]chromen-4-one; 6,8-dihydroxy-2-methyl-4-oxo-4H-benzo[g]chromen-5-olate; 6,8-dihydroxy-2-methyl-4-oxo-4H-naphtho[2,3-b]pyran-5-olate; nor-rubrofusarin

KEGG C17671; MetaCyc CPD-18241; ChEBI 145839

Formed in:
- 2,5,6,8-tetrahydroxy-2-methyl-2H,3H,4H-naphtho[2,3-b]pyran-4-one <=> H2O + H+ + Norrubrofusarin (rxn42344)
- S-Adenosyl-homocysteine + Rubrofusarin => S-Adenosyl-L-methionine + Norrubrofusarin (rxn44158)
Consumed in:
- O2 + 4 Norrubrofusarin => 2 H2O + 2 H+ + 2 ustilaginoidin A (rxn55308)